# Vibrio phage HNH endonuclease
KEGG ortholog K27575
